Regulated entity: SAE1/SAE2 complex
Type: complex
Organism: Homo sapiens
Identifier: SIGNOR-C294
Members: SAE1, UBA2

Curated causal relations that act on it:
SAE1 (SUMO-activating enzyme subunit 1) is a component of SAE1/SAE2 complex (complex).
  Evidence (PMID 15660128; in vitro): E1 enzymes facilitate conjugation of ubiquitin and ubiquitin-like proteins through adenylation, thioester transfer within E1, and thioester transfer from E1 to E2 conjugating proteins. Structures of human heterodimeric Sae1/Sae2-Mg.ATP and Sae1/Sae2-SUMO-1-Mg.ATP complexes were determined at 2.2 and 2.75 A resolution, respectively.

UBA2 (SUMO-activating enzyme subunit 2) is a component of SAE1/SAE2 complex (complex).
  Evidence (PMID 15660128; in vitro): E1 enzymes facilitate conjugation of ubiquitin and ubiquitin-like proteins through adenylation, thioester transfer within E1, and thioester transfer from E1 to E2 conjugating proteins. Structures of human heterodimeric Sae1/Sae2-Mg.ATP and Sae1/Sae2-SUMO-1-Mg.ATP complexes were determined at 2.2 and 2.75 A resolution, respectively.